Heterotrimeric GPCR signaling pathway (through G alpha q, PLC beta and ERK cascade) ( GPCR signaling (G alpha q) ) (part 10 of 14)
Source: INOH, through Pathway Commons. Organism: Homo sapiens.
Pathway Commons derived these pairs by rule from the database's reactions. Any PMIDs belong to those reactions, and may not test the pair. Where INOH names a whole class, such as kinases, every member is listed, tested or not.

Binary relations derived from the pathway's reactions:
Found in complexes with one another: FZD7, PYY [PMID 14734786].
Found in complexes with one another: FZD7, SCT [PMID 14734786].
Found in complexes with one another: FZD7, SHH [PMID 14734786].
Found in complexes with one another: FZD7, SST [PMID 14734786].
Found in complexes with one another: FZD7, TAC1 [PMID 14734786].
Found in complexes with one another: FZD7, TAC3 [PMID 14734786].
Found in complexes with one another: FZD7, TGFA [PMID 14734786].
Found in complexes with one another: FZD7, TGFB1 [PMID 14734786].
Found in complexes with one another: FZD7, TGFB2 [PMID 14734786].
Found in complexes with one another: FZD7, TGFB3 [PMID 14734786].
Found in complexes with one another: FZD7, THPO [PMID 14734786].
Found in complexes with one another: FZD7, TNF [PMID 14734786].
Found in complexes with one another: FZD7, TNFSF10 [PMID 14734786].
Found in complexes with one another: FZD7, TRH [PMID 14734786].
Found in complexes with one another: FZD7, TSHB [PMID 14734786].
Found in complexes with one another: FZD7, TXLNA [PMID 14734786].
Found in complexes with one another: FZD7, VEGFA [PMID 14734786].
Found in complexes with one another: FZD7, VEGFB [PMID 14734786].
Found in complexes with one another: FZD7, VEGFC [PMID 14734786].
Found in complexes with one another: FZD7, VEGFD [PMID 14734786].
Found in complexes with one another: FZD7, VIP [PMID 14734786].
Found in complexes with one another: FZD7, WNT1 [PMID 14734786].
Found in complexes with one another: FZD7, WNT10A [PMID 14734786].
Found in complexes with one another: FZD7, WNT10B [PMID 14734786].
Found in complexes with one another: FZD7, WNT11 [PMID 14734786].
Found in complexes with one another: FZD7, WNT16 [PMID 14734786].
Found in complexes with one another: FZD7, WNT2 [PMID 14734786].
Found in complexes with one another: FZD7, WNT2B [PMID 14734786].
Found in complexes with one another: FZD7, WNT3 [PMID 14734786].
Found in complexes with one another: FZD7, WNT3A [PMID 14734786].
Found in complexes with one another: FZD7, WNT4 [PMID 14734786].
Found in complexes with one another: FZD7, WNT5A [PMID 14734786].
Found in complexes with one another: FZD7, WNT5B [PMID 14734786].
Found in complexes with one another: FZD7, WNT6 [PMID 14734786].
Found in complexes with one another: FZD7, WNT7A [PMID 14734786].
Found in complexes with one another: FZD7, WNT7B [PMID 14734786].
Found in complexes with one another: FZD7, WNT8A [PMID 14734786].
Found in complexes with one another: FZD7, WNT8B [PMID 14734786].
Found in complexes with one another: FZD7, WNT9A [PMID 14734786].
Found in complexes with one another: FZD7, WNT9B [PMID 14734786].
Found in complexes with one another: FZD8, GNAQ, GNB3, GNGT2 [PMID 14734786].
Found in complexes with one another: FZD8, GNB5 [PMID 14734786].
Found in complexes with one another: AGT, FZD8 [PMID 14734786].
Found in complexes with one another: AREG, FZD8 [PMID 14734786].
Found in complexes with one another: AVP, FZD8 [PMID 14734786].
Found in complexes with one another: BDNF, FZD8 [PMID 14734786].
Found in complexes with one another: BMP10, FZD8 [PMID 14734786].
Found in complexes with one another: BMP15, FZD8 [PMID 14734786].
Found in complexes with one another: BMP2, FZD8 [PMID 14734786].
Found in complexes with one another: BMP3, FZD8 [PMID 14734786].
Found in complexes with one another: BMP4, FZD8 [PMID 14734786].
Found in complexes with one another: BMP5, FZD8 [PMID 14734786].
Found in complexes with one another: BMP6, FZD8 [PMID 14734786].
Found in complexes with one another: BMP7, FZD8 [PMID 14734786].
Found in complexes with one another: BMP8B, FZD8 [PMID 14734786].
Found in complexes with one another: BTC, FZD8 [PMID 14734786].
Found in complexes with one another: CALCA, FZD8 [PMID 14734786].
Found in complexes with one another: CALCB, FZD8 [PMID 14734786].
Found in complexes with one another: CCK, FZD8 [PMID 14734786].
Found in complexes with one another: CD40LG, FZD8 [PMID 14734786].
Found in complexes with one another: CD80, FZD8 [PMID 14734786].
Found in complexes with one another: CD86, FZD8 [PMID 14734786].
Found in complexes with one another: CGA, FZD8 [PMID 14734786].
Found in complexes with one another: CRH, FZD8 [PMID 14734786].
Found in complexes with one another: CSF2, FZD8 [PMID 14734786].
Found in complexes with one another: CSF3, FZD8 [PMID 14734786].
Found in complexes with one another: CXCL8, FZD8 [PMID 14734786].
Found in complexes with one another: DBI, FZD8 [PMID 14734786].
Found in complexes with one another: DHH, FZD8 [PMID 14734786].
Found in complexes with one another: DLL1, FZD8 [PMID 14734786].
Found in complexes with one another: DLL3, FZD8 [PMID 14734786].
Found in complexes with one another: DLL4, FZD8 [PMID 14734786].
Found in complexes with one another: EDN1, FZD8 [PMID 14734786].
Found in complexes with one another: EDN2, FZD8 [PMID 14734786].
Found in complexes with one another: EDN3, FZD8 [PMID 14734786].
Found in complexes with one another: EGF, FZD8 [PMID 14734786].
Found in complexes with one another: EPO, FZD8 [PMID 14734786].
Found in complexes with one another: EREG, FZD8 [PMID 14734786].
Found in complexes with one another: FASLG, FZD8 [PMID 14734786].
Found in complexes with one another: FGF1, FZD8 [PMID 14734786].
Found in complexes with one another: FGF10, FZD8 [PMID 14734786].
Found in complexes with one another: FGF11, FZD8 [PMID 14734786].
Found in complexes with one another: FGF13, FZD8 [PMID 14734786].
Found in complexes with one another: FGF14, FZD8 [PMID 14734786].
Found in complexes with one another: FGF16, FZD8 [PMID 14734786].
Found in complexes with one another: FGF17, FZD8 [PMID 14734786].
Found in complexes with one another: FGF18, FZD8 [PMID 14734786].
Found in complexes with one another: FGF19, FZD8 [PMID 14734786].
Found in complexes with one another: FGF2, FZD8 [PMID 14734786].
Found in complexes with one another: FGF20, FZD8 [PMID 14734786].
Found in complexes with one another: FGF21, FZD8 [PMID 14734786].
Found in complexes with one another: FGF22, FZD8 [PMID 14734786].
Found in complexes with one another: FGF23, FZD8 [PMID 14734786].
Found in complexes with one another: FGF3, FZD8 [PMID 14734786].
Found in complexes with one another: FGF4, FZD8 [PMID 14734786].
Found in complexes with one another: FGF5, FZD8 [PMID 14734786].
Found in complexes with one another: FGF6, FZD8 [PMID 14734786].
Found in complexes with one another: FGF7, FZD8 [PMID 14734786].
Found in complexes with one another: FGF8, FZD8 [PMID 14734786].
Found in complexes with one another: FGF9, FZD8 [PMID 14734786].
Found in complexes with one another: FSHB, FZD8 [PMID 14734786].
Found in complexes with one another: FZD8, GAL [PMID 14734786].
Found in complexes with one another: FZD8, GAST [PMID 14734786].
Found in complexes with one another: FZD8, GCG [PMID 14734786].
Found in complexes with one another: FZD8, GDF10 [PMID 14734786].
Found in complexes with one another: FZD8, GDF11 [PMID 14734786].
Found in complexes with one another: FZD8, GDF2 [PMID 14734786].
Found in complexes with one another: FZD8, GDF3 [PMID 14734786].
Found in complexes with one another: FZD8, GDF5 [PMID 14734786].
Found in complexes with one another: FZD8, GDF6 [PMID 14734786].
Found in complexes with one another: FZD8, GDF7 [PMID 14734786].
Found in complexes with one another: FZD8, GDF9 [PMID 14734786].
Found in complexes with one another: FZD8, GDNF [PMID 14734786].
Found in complexes with one another: FZD8, GH1 [PMID 14734786].
Found in complexes with one another: FZD8, GHRH [PMID 14734786].
Found in complexes with one another: FZD8, GIP [PMID 14734786].
Found in complexes with one another: FZD8, GNRH1 [PMID 14734786].
Found in complexes with one another: FZD8, GRP [PMID 14734786].
Found in complexes with one another: FZD8, HBEGF [PMID 14734786].
Found in complexes with one another: FZD8, HGF [PMID 14734786].
Found in complexes with one another: FZD8, IFNA1 [PMID 14734786].
Found in complexes with one another: FZD8, IFNA10 [PMID 14734786].
Found in complexes with one another: FZD8, IFNA13 [PMID 14734786].
Found in complexes with one another: FZD8, IFNA14 [PMID 14734786].
Found in complexes with one another: FZD8, IFNA16 [PMID 14734786].
Found in complexes with one another: FZD8, IFNA17 [PMID 14734786].
Found in complexes with one another: FZD8, IFNA2 [PMID 14734786].
Found in complexes with one another: FZD8, IFNA21 [PMID 14734786].
Found in complexes with one another: FZD8, IFNA4 [PMID 14734786].
Found in complexes with one another: FZD8, IFNA5 [PMID 14734786].
Found in complexes with one another: FZD8, IFNA6 [PMID 14734786].
Found in complexes with one another: FZD8, IFNA7 [PMID 14734786].
Found in complexes with one another: FZD8, IFNA8 [PMID 14734786].
Found in complexes with one another: FZD8, IFNB1 [PMID 14734786].
Found in complexes with one another: FZD8, IFNG [PMID 14734786].
Found in complexes with one another: FZD8, IFNW1 [PMID 14734786].
Found in complexes with one another: FZD8, IGF1 [PMID 14734786].
Found in complexes with one another: FZD8, IGF2 [PMID 14734786].
Found in complexes with one another: FZD8, IHH [PMID 14734786].
Found in complexes with one another: FZD8, IL10 [PMID 14734786].
Found in complexes with one another: FZD8, IL11 [PMID 14734786].
Found in complexes with one another: FZD8, IL12A [PMID 14734786].
Found in complexes with one another: FZD8, IL12B [PMID 14734786].
Found in complexes with one another: FZD8, IL13 [PMID 14734786].
Found in complexes with one another: FZD8, IL15 [PMID 14734786].
Found in complexes with one another: FZD8, IL16 [PMID 14734786].
Found in complexes with one another: FZD8, IL17A [PMID 14734786].
Found in complexes with one another: FZD8, IL18 [PMID 14734786].
Found in complexes with one another: FZD8, IL1A [PMID 14734786].
Found in complexes with one another: FZD8, IL1B [PMID 14734786].
Found in complexes with one another: FZD8, IL3 [PMID 14734786].
Found in complexes with one another: FZD8, IL4 [PMID 14734786].
Found in complexes with one another: FZD8, IL5 [PMID 14734786].
Found in complexes with one another: FZD8, IL6 [PMID 14734786].
Found in complexes with one another: FZD8, IL7 [PMID 14734786].
Found in complexes with one another: FZD8, IL9 [PMID 14734786].
Found in complexes with one another: FZD8, INHA [PMID 14734786].
Found in complexes with one another: FZD8, INHBA [PMID 14734786].
Found in complexes with one another: FZD8, INHBB [PMID 14734786].
Found in complexes with one another: FZD8, INHBC [PMID 14734786].
Found in complexes with one another: FZD8, INHBE [PMID 14734786].
Found in complexes with one another: FZD8, INS [PMID 14734786].
Found in complexes with one another: FZD8, JAG1 [PMID 14734786].
Found in complexes with one another: FZD8, JAG2 [PMID 14734786].
Found in complexes with one another: FZD8, KITLG [PMID 14734786].
Found in complexes with one another: FZD8, KNG1 [PMID 14734786].
Found in complexes with one another: FZD8, LEP [PMID 14734786].
Found in complexes with one another: FZD8, LHB [PMID 14734786].
Found in complexes with one another: FZD8, LIF [PMID 14734786].
Found in complexes with one another: FZD8, LTA [PMID 14734786].
Found in complexes with one another: FZD8, MLN [PMID 14734786].
Found in complexes with one another: FZD8, MSTN [PMID 14734786].
Found in complexes with one another: FZD8, NDP [PMID 14734786].
Found in complexes with one another: FZD8, NGF [PMID 14734786].
Found in complexes with one another: FZD8, NODAL [PMID 14734786].
Found in complexes with one another: FZD8, NPPA [PMID 14734786].
Found in complexes with one another: FZD8, NPY [PMID 14734786].
Found in complexes with one another: FZD8, NRG1 [PMID 14734786].
Found in complexes with one another: FZD8, NRG2 [PMID 14734786].
Found in complexes with one another: FZD8, NRG3 [PMID 14734786].
Found in complexes with one another: FZD8, NRG4 [PMID 14734786].
Found in complexes with one another: FZD8, NTF3 [PMID 14734786].
Found in complexes with one another: FZD8, NTF4 [PMID 14734786].
Found in complexes with one another: FZD8, OXT [PMID 14734786].
Found in complexes with one another: FZD8, PDGFA [PMID 14734786].
Found in complexes with one another: FZD8, PDGFB [PMID 14734786].
Found in complexes with one another: FZD8, POMC [PMID 14734786].
Found in complexes with one another: FZD8, PPY [PMID 14734786].
Found in complexes with one another: FZD8, PRL [PMID 14734786].
Found in complexes with one another: FZD8, PRLH [PMID 14734786].
Found in complexes with one another: FZD8, PYY [PMID 14734786].
Found in complexes with one another: FZD8, SCT [PMID 14734786].
Found in complexes with one another: FZD8, SHH [PMID 14734786].
Found in complexes with one another: FZD8, SST [PMID 14734786].
Found in complexes with one another: FZD8, TAC1 [PMID 14734786].
Found in complexes with one another: FZD8, TAC3 [PMID 14734786].
Found in complexes with one another: FZD8, TGFA [PMID 14734786].
Found in complexes with one another: FZD8, TGFB1 [PMID 14734786].
Found in complexes with one another: FZD8, TGFB2 [PMID 14734786].
Found in complexes with one another: FZD8, TGFB3 [PMID 14734786].
Found in complexes with one another: FZD8, THPO [PMID 14734786].
Found in complexes with one another: FZD8, TNF [PMID 14734786].
Found in complexes with one another: FZD8, TNFSF10 [PMID 14734786].
Found in complexes with one another: FZD8, TRH [PMID 14734786].
Found in complexes with one another: FZD8, TSHB [PMID 14734786].
Found in complexes with one another: FZD8, TXLNA [PMID 14734786].
Found in complexes with one another: FZD8, VEGFA [PMID 14734786].
Found in complexes with one another: FZD8, VEGFB [PMID 14734786].
Found in complexes with one another: FZD8, VEGFC [PMID 14734786].
Found in complexes with one another: FZD8, VEGFD [PMID 14734786].
Found in complexes with one another: FZD8, VIP [PMID 14734786].
Found in complexes with one another: FZD8, WNT1 [PMID 14734786].
Found in complexes with one another: FZD8, WNT10A [PMID 14734786].
Found in complexes with one another: FZD8, WNT10B [PMID 14734786].
Found in complexes with one another: FZD8, WNT11 [PMID 14734786].
Found in complexes with one another: FZD8, WNT16 [PMID 14734786].
Found in complexes with one another: FZD8, WNT2 [PMID 14734786].
Found in complexes with one another: FZD8, WNT2B [PMID 14734786].
Found in complexes with one another: FZD8, WNT3 [PMID 14734786].
Found in complexes with one another: FZD8, WNT3A [PMID 14734786].
Found in complexes with one another: FZD8, WNT4 [PMID 14734786].
Found in complexes with one another: FZD8, WNT5A [PMID 14734786].
Found in complexes with one another: FZD8, WNT5B [PMID 14734786].
Found in complexes with one another: FZD8, WNT6 [PMID 14734786].
Found in complexes with one another: FZD8, WNT7A [PMID 14734786].
Found in complexes with one another: FZD8, WNT7B [PMID 14734786].
Found in complexes with one another: FZD8, WNT8A [PMID 14734786].
Found in complexes with one another: FZD8, WNT8B [PMID 14734786].
Found in complexes with one another: FZD8, WNT9A [PMID 14734786].
Found in complexes with one another: FZD8, WNT9B [PMID 14734786].
Found in complexes with one another: FZD9, GNAQ, GNB3, GNGT2 [PMID 14734786].
Found in complexes with one another: FZD9, GNB5 [PMID 14734786].
Found in complexes with one another: AGT, FZD9 [PMID 14734786].
Found in complexes with one another: AREG, FZD9 [PMID 14734786].
Found in complexes with one another: AVP, FZD9 [PMID 14734786].
Found in complexes with one another: BDNF, FZD9 [PMID 14734786].
Found in complexes with one another: BMP10, FZD9 [PMID 14734786].
Found in complexes with one another: BMP15, FZD9 [PMID 14734786].
Found in complexes with one another: BMP2, FZD9 [PMID 14734786].
Found in complexes with one another: BMP3, FZD9 [PMID 14734786].
Found in complexes with one another: BMP4, FZD9 [PMID 14734786].
Found in complexes with one another: BMP5, FZD9 [PMID 14734786].
Found in complexes with one another: BMP6, FZD9 [PMID 14734786].
Found in complexes with one another: BMP7, FZD9 [PMID 14734786].
Found in complexes with one another: BMP8B, FZD9 [PMID 14734786].
Found in complexes with one another: BTC, FZD9 [PMID 14734786].
Found in complexes with one another: CALCA, FZD9 [PMID 14734786].
Found in complexes with one another: CALCB, FZD9 [PMID 14734786].
Found in complexes with one another: CCK, FZD9 [PMID 14734786].
Found in complexes with one another: CD40LG, FZD9 [PMID 14734786].
Found in complexes with one another: CD80, FZD9 [PMID 14734786].
Found in complexes with one another: CD86, FZD9 [PMID 14734786].
Found in complexes with one another: CGA, FZD9 [PMID 14734786].
Found in complexes with one another: CRH, FZD9 [PMID 14734786].
Found in complexes with one another: CSF2, FZD9 [PMID 14734786].
Found in complexes with one another: CSF3, FZD9 [PMID 14734786].
Found in complexes with one another: CXCL8, FZD9 [PMID 14734786].
Found in complexes with one another: DBI, FZD9 [PMID 14734786].
Found in complexes with one another: DHH, FZD9 [PMID 14734786].
Found in complexes with one another: DLL1, FZD9 [PMID 14734786].
Found in complexes with one another: DLL3, FZD9 [PMID 14734786].
Found in complexes with one another: DLL4, FZD9 [PMID 14734786].
Found in complexes with one another: EDN1, FZD9 [PMID 14734786].
Found in complexes with one another: EDN2, FZD9 [PMID 14734786].
Found in complexes with one another: EDN3, FZD9 [PMID 14734786].
Found in complexes with one another: EGF, FZD9 [PMID 14734786].
Found in complexes with one another: EPO, FZD9 [PMID 14734786].
Found in complexes with one another: EREG, FZD9 [PMID 14734786].
Found in complexes with one another: FASLG, FZD9 [PMID 14734786].
Found in complexes with one another: FGF1, FZD9 [PMID 14734786].
Found in complexes with one another: FGF10, FZD9 [PMID 14734786].
Found in complexes with one another: FGF11, FZD9 [PMID 14734786].
Found in complexes with one another: FGF13, FZD9 [PMID 14734786].
Found in complexes with one another: FGF14, FZD9 [PMID 14734786].
Found in complexes with one another: FGF16, FZD9 [PMID 14734786].
Found in complexes with one another: FGF17, FZD9 [PMID 14734786].
Found in complexes with one another: FGF18, FZD9 [PMID 14734786].
Found in complexes with one another: FGF19, FZD9 [PMID 14734786].
Found in complexes with one another: FGF2, FZD9 [PMID 14734786].
Found in complexes with one another: FGF20, FZD9 [PMID 14734786].
Found in complexes with one another: FGF21, FZD9 [PMID 14734786].
Found in complexes with one another: FGF22, FZD9 [PMID 14734786].
Found in complexes with one another: FGF23, FZD9 [PMID 14734786].
Found in complexes with one another: FGF3, FZD9 [PMID 14734786].
Found in complexes with one another: FGF4, FZD9 [PMID 14734786].
Found in complexes with one another: FGF5, FZD9 [PMID 14734786].
Found in complexes with one another: FGF6, FZD9 [PMID 14734786].
Found in complexes with one another: FGF7, FZD9 [PMID 14734786].
Found in complexes with one another: FGF8, FZD9 [PMID 14734786].
Found in complexes with one another: FGF9, FZD9 [PMID 14734786].
Found in complexes with one another: FSHB, FZD9 [PMID 14734786].
Found in complexes with one another: FZD9, GAL [PMID 14734786].
Found in complexes with one another: FZD9, GAST [PMID 14734786].
Found in complexes with one another: FZD9, GCG [PMID 14734786].
Found in complexes with one another: FZD9, GDF10 [PMID 14734786].
Found in complexes with one another: FZD9, GDF11 [PMID 14734786].
Found in complexes with one another: FZD9, GDF2 [PMID 14734786].
Found in complexes with one another: FZD9, GDF3 [PMID 14734786].
Found in complexes with one another: FZD9, GDF5 [PMID 14734786].
Found in complexes with one another: FZD9, GDF6 [PMID 14734786].
Found in complexes with one another: FZD9, GDF7 [PMID 14734786].
Found in complexes with one another: FZD9, GDF9 [PMID 14734786].
Found in complexes with one another: FZD9, GDNF [PMID 14734786].
Found in complexes with one another: FZD9, GH1 [PMID 14734786].
Found in complexes with one another: FZD9, GHRH [PMID 14734786].
Found in complexes with one another: FZD9, GIP [PMID 14734786].
Found in complexes with one another: FZD9, GNRH1 [PMID 14734786].
Found in complexes with one another: FZD9, GRP [PMID 14734786].
Found in complexes with one another: FZD9, HBEGF [PMID 14734786].
Found in complexes with one another: FZD9, HGF [PMID 14734786].
Found in complexes with one another: FZD9, IFNA1 [PMID 14734786].
Found in complexes with one another: FZD9, IFNA10 [PMID 14734786].
Found in complexes with one another: FZD9, IFNA13 [PMID 14734786].
Found in complexes with one another: FZD9, IFNA14 [PMID 14734786].
Found in complexes with one another: FZD9, IFNA16 [PMID 14734786].
Found in complexes with one another: FZD9, IFNA17 [PMID 14734786].
Found in complexes with one another: FZD9, IFNA2 [PMID 14734786].
Found in complexes with one another: FZD9, IFNA21 [PMID 14734786].
Found in complexes with one another: FZD9, IFNA4 [PMID 14734786].
Found in complexes with one another: FZD9, IFNA5 [PMID 14734786].
Found in complexes with one another: FZD9, IFNA6 [PMID 14734786].
Found in complexes with one another: FZD9, IFNA7 [PMID 14734786].
Found in complexes with one another: FZD9, IFNA8 [PMID 14734786].
Found in complexes with one another: FZD9, IFNB1 [PMID 14734786].
Found in complexes with one another: FZD9, IFNG [PMID 14734786].
Found in complexes with one another: FZD9, IFNW1 [PMID 14734786].
Found in complexes with one another: FZD9, IGF1 [PMID 14734786].
Found in complexes with one another: FZD9, IGF2 [PMID 14734786].
Found in complexes with one another: FZD9, IHH [PMID 14734786].
Found in complexes with one another: FZD9, IL10 [PMID 14734786].
Found in complexes with one another: FZD9, IL11 [PMID 14734786].
Found in complexes with one another: FZD9, IL12A [PMID 14734786].
Found in complexes with one another: FZD9, IL12B [PMID 14734786].
Found in complexes with one another: FZD9, IL13 [PMID 14734786].
Found in complexes with one another: FZD9, IL15 [PMID 14734786].
Found in complexes with one another: FZD9, IL16 [PMID 14734786].
Found in complexes with one another: FZD9, IL17A [PMID 14734786].
Found in complexes with one another: FZD9, IL18 [PMID 14734786].
Found in complexes with one another: FZD9, IL1A [PMID 14734786].
Found in complexes with one another: FZD9, IL1B [PMID 14734786].
Found in complexes with one another: FZD9, IL3 [PMID 14734786].
Found in complexes with one another: FZD9, IL4 [PMID 14734786].
Found in complexes with one another: FZD9, IL5 [PMID 14734786].
Found in complexes with one another: FZD9, IL6 [PMID 14734786].
Found in complexes with one another: FZD9, IL7 [PMID 14734786].
Found in complexes with one another: FZD9, IL9 [PMID 14734786].
Found in complexes with one another: FZD9, INHA [PMID 14734786].
Found in complexes with one another: FZD9, INHBA [PMID 14734786].
Found in complexes with one another: FZD9, INHBB [PMID 14734786].
Found in complexes with one another: FZD9, INHBC [PMID 14734786].
Found in complexes with one another: FZD9, INHBE [PMID 14734786].
Found in complexes with one another: FZD9, INS [PMID 14734786].
Found in complexes with one another: FZD9, JAG1 [PMID 14734786].
Found in complexes with one another: FZD9, JAG2 [PMID 14734786].
Found in complexes with one another: FZD9, KITLG [PMID 14734786].
Found in complexes with one another: FZD9, KNG1 [PMID 14734786].
Found in complexes with one another: FZD9, LEP [PMID 14734786].
Found in complexes with one another: FZD9, LHB [PMID 14734786].
Found in complexes with one another: FZD9, LIF [PMID 14734786].
Found in complexes with one another: FZD9, LTA [PMID 14734786].
Found in complexes with one another: FZD9, MLN [PMID 14734786].
Found in complexes with one another: FZD9, MSTN [PMID 14734786].
Found in complexes with one another: FZD9, NDP [PMID 14734786].
Found in complexes with one another: FZD9, NGF [PMID 14734786].
Found in complexes with one another: FZD9, NODAL [PMID 14734786].
Found in complexes with one another: FZD9, NPPA [PMID 14734786].
Found in complexes with one another: FZD9, NPY [PMID 14734786].
Found in complexes with one another: FZD9, NRG1 [PMID 14734786].
Found in complexes with one another: FZD9, NRG2 [PMID 14734786].
Found in complexes with one another: FZD9, NRG3 [PMID 14734786].
Found in complexes with one another: FZD9, NRG4 [PMID 14734786].
Found in complexes with one another: FZD9, NTF3 [PMID 14734786].
Found in complexes with one another: FZD9, NTF4 [PMID 14734786].
Found in complexes with one another: FZD9, OXT [PMID 14734786].
Found in complexes with one another: FZD9, PDGFA [PMID 14734786].
Found in complexes with one another: FZD9, PDGFB [PMID 14734786].
Found in complexes with one another: FZD9, POMC [PMID 14734786].
Found in complexes with one another: FZD9, PPY [PMID 14734786].
Found in complexes with one another: FZD9, PRL [PMID 14734786].
Found in complexes with one another: FZD9, PRLH [PMID 14734786].
Found in complexes with one another: FZD9, PYY [PMID 14734786].
Found in complexes with one another: FZD9, SCT [PMID 14734786].
Found in complexes with one another: FZD9, SHH [PMID 14734786].
Found in complexes with one another: FZD9, SST [PMID 14734786].
Found in complexes with one another: FZD9, TAC1 [PMID 14734786].
Found in complexes with one another: FZD9, TAC3 [PMID 14734786].
Found in complexes with one another: FZD9, TGFA [PMID 14734786].
Found in complexes with one another: FZD9, TGFB1 [PMID 14734786].
Found in complexes with one another: FZD9, TGFB2 [PMID 14734786].
Found in complexes with one another: FZD9, TGFB3 [PMID 14734786].
Found in complexes with one another: FZD9, THPO [PMID 14734786].
Found in complexes with one another: FZD9, TNF [PMID 14734786].
Found in complexes with one another: FZD9, TNFSF10 [PMID 14734786].
Found in complexes with one another: FZD9, TRH [PMID 14734786].
Found in complexes with one another: FZD9, TSHB [PMID 14734786].
Found in complexes with one another: FZD9, TXLNA [PMID 14734786].
Found in complexes with one another: FZD9, VEGFA [PMID 14734786].
Found in complexes with one another: FZD9, VEGFB [PMID 14734786].
Found in complexes with one another: FZD9, VEGFC [PMID 14734786].
Found in complexes with one another: FZD9, VEGFD [PMID 14734786].
Found in complexes with one another: FZD9, VIP [PMID 14734786].
Found in complexes with one another: FZD9, WNT1 [PMID 14734786].
Found in complexes with one another: FZD9, WNT10A [PMID 14734786].
Found in complexes with one another: FZD9, WNT10B [PMID 14734786].
Found in complexes with one another: FZD9, WNT11 [PMID 14734786].
Found in complexes with one another: FZD9, WNT16 [PMID 14734786].
Found in complexes with one another: FZD9, WNT2 [PMID 14734786].
Found in complexes with one another: FZD9, WNT2B [PMID 14734786].
Found in complexes with one another: FZD9, WNT3 [PMID 14734786].
Found in complexes with one another: FZD9, WNT3A [PMID 14734786].
Found in complexes with one another: FZD9, WNT4 [PMID 14734786].
Found in complexes with one another: FZD9, WNT5A [PMID 14734786].
Found in complexes with one another: FZD9, WNT5B [PMID 14734786].
Found in complexes with one another: FZD9, WNT6 [PMID 14734786].
Found in complexes with one another: FZD9, WNT7A [PMID 14734786].
Found in complexes with one another: FZD9, WNT7B [PMID 14734786].
Found in complexes with one another: FZD9, WNT8A [PMID 14734786].
Found in complexes with one another: FZD9, WNT8B [PMID 14734786].
Found in complexes with one another: FZD9, WNT9A [PMID 14734786].
Found in complexes with one another: FZD9, WNT9B [PMID 14734786].
Found in complexes with one another: GNAQ, GNB3, GNGT2, GRM1 [PMID 11672421, 14734786].
Found in complexes with one another: GNB5, GRM1 [PMID 11672421, 14734786].
Found in complexes with one another: AGT, GRM1 [PMID 14734786].
Found in complexes with one another: AREG, GRM1 [PMID 14734786].
Found in complexes with one another: AVP, GRM1 [PMID 14734786].
Found in complexes with one another: BDNF, GRM1 [PMID 14734786].
Found in complexes with one another: BMP10, GRM1 [PMID 14734786].